Schematic model showing the role of physiological synaptic vs
Balance between synaptic versus extrasynaptic NMDA receptor activity influences inclusions and neurotoxicity of mutant huntingtin. Shu-ichi Okamoto, et al. Nat Med. 2009 Dec;15(12):1407-1413. PMC2789858, F6

Schematic model showing the role of physiological synaptic vs. excessive extrasynaptic NMDAR activity in the neurodegeneration of Huntington’s disease. Physiological synaptic NMDAR activity promotes neuroprotection, in part by facilitating non-toxic aggregation of mtHtt via the chaperonin TRiC. Otherwise toxic mtHtt would interfere with the neuroprotective CREB-PGC-1α pathway. In contrast, extrasynaptic NMDAR activity promotes neuronal cell injury and death, in part by increasing the relative level of Rhes, and, in conjunction with soluble/toxic mtHtt, by contributing to transcriptional deregulation of the CREB-PGC-1α cascade. Drugs inhibiting extrasynaptic or synaptic activity are indicated. Note that most NMDAR antagonists, as well as high concentrations of memantine, block both synaptic and extrasynaptic NMDAR-mediated currents, while low concentrations of memantine block predominantly the extrasynaptic component, thus relatively sparing synaptic activity and promoting neuroprotection.

Candidate Homo sapiens genes, from OCR of the figure and alias matching: PPARGC1A, GRIN2B, MARVELD2, RASD2, GRIN2D, CREM, CREB3L4, CREB1, GRIN2C, ATF1, CREB3, ATF2, GRIN1, GRIN2A, OPN1LW, CREB5, GRIN3A, GRIN3B, CREB3L2, CREB3L1, CREB3L3
